Organism: Bacillus subtilis 168
Source: SubtiWiki

Genes in order:
1. lutA (BSU_34050): lactate oxidase
2. lutB (BSU_34040): lactate oxidase
3. lutC (BSU_34030): unknown

Translation inhibition: fbpb
Translation repression: fsra
Repressed by: lutR, sinR
Description: lutR
Sigma factor: sigA

Operon: lutA to lutC operon
